Glycan: (Gal)1 (GalNAc)1 (GlcNAc)1 (Neu5Ac)1 (S)1 (Ser/Thr)1
KEGG glycan G05545

Properties
* Mass: 939.9 (Ser/Thr)
* Composition: (Gal)1 (GalNAc)1 (GlcNAc)1 (Neu5Ac)1 (S)1 (Ser/Thr)1

Cross-references
* CCSD
* GlyTouCan: G76104SB
* JCGGDB: JCGG-STR029447
